MNXR129429: phosphodiesterase I

Reaction: 2 H(+) (MNXM1) + 4-nitrophenyl phosphate (MNXM3867) + choline (MNXM90) = p-nitrophenylphosphocholine (MNXM66249) + H2O (WATER)
Mass and charge balanced.
EC numbers: 3.1.4.1 (phosphodiesterase I); 3.1.4.4 (phospholipase D)

The same reaction in each source database:
- SABIO-RK 10087: H2O + 4-Nitrophenyl phosphocholine = 4-Nitrophenyl phosphate + Choline
